FBXO4 (Homo sapiens): relations recorded in Comparative Toxicogenomics Database
Pathway Commons computed the links between genes from records about chemicals. Many just mean that two genes share a chemical or a treatment in the cited papers.

FBXO4 has its expression controlled by INS [PMID 28628672].
FBXO4 is affected by 3-isobutyl-1-methyl-7H-xanthine [PMID 28628672]; Acetylglucosamine [PMID 18047607]; Arsenic [PMID 32525701]; CGP 52608 [PMID 28238834]; aristolochic acid A [PMID 33212167]; benzo[a]pyrene [PMID 27901495]; bisphenol A [PMID 28628672]; calcitriol [PMID 21592394]; copper(II) sulfate [PMID 19549813]; cyclosporin A [PMID 20106945]; dexamethasone [PMID 28628672]; formaldehyde [PMID 23649840]; glycidyl methacrylate [PMID 36641056]; indometacin [PMID 28628672]; methylmercury chloride [PMID 28001369]; nickel sulfate [PMID 22714537]; sodium arsenite [PMID 25879800]; sulforaphane [PMID 31838189]; temozolomide [PMID 31758290]; testosterone [PMID 21592394]; trichostatin A [PMID 28542535]; urethane [PMID 28818685].
FBXO4 is in a complex with RORA.